Regulon: KdgR regulon
Organism: Vibrio vulnificus CMCP6
Source: RegPrecise 3
Regulator type: Transcription factor
Regulation mode: repressor (activator)
Size: 14 genes in 7 operons
Method: comparative genomics reconstruction; positions are relative to the first gene's start codon
Biological process: Pectin and polygalacturonate utlization
Effector: 2-keto-3-deoxygluconate
Regulator family: IclR
Regulator locus tag: VV20915
Regulog: KdgR - Vibrionales

Regulated operons:
- kduD-ygjV-kdgF-spiX. Sites: TTTTAAAATACCTTTTCATAA at -189 (score 5.2); TTTTGAAACGTCTTTTCAAAA at -115 (score 6). Genes: kduD (VV20914): 2-deoxy-D-gluconate 3-dehydrogenase (EC 1.1.1.125); ygjV (VV20913): Permease of the major facilitator superfamily; kdgF (VV20912): Putative pectin degradation protein; spiX (VV20911): predicted 4-deoxy-L-threo-5-hexosulose-uronate ketol-isomerase (EC 5.3.1.17).
- VV21106. Sites: TATTGAAACGCTTTTTTATAT at -162 (score 5.5); AATTGAACCATCATTTCATTT at -56 (score 5.2). Genes: VV21106: Arylsulfatase A.
- VV21108-VV21109. Sites: TTTTAAAACATCTTTTTATTT at -115 (score 5.3); TTTTGAAACATCATTTCAATA at -68 (score 5.6). Genes: VV21108: Putative sulfatase (EC 3.1.6.-); VV21109: Arylsulfatase (EC 3.1.6.1).
- kdgR. Sites: AAGTGAACCGACGTTTTGGTT at -234 (score 4.9); TTTTGAAAAGACGTTTCAAAA at -158 (score 5.8); TTATGAAAAGGTATTTTAAAA at -84 (score 5.4). Genes: kdgR (VV20915): 2-keto-3-deoxygluconate regulator KdgR.
- VV21107. Sites: TATTGAAATGATGTTTCAAAA at -114 (score 5.8); AAATAAAAAGATGTTTTAAAA at -67 (score 5.5). Genes: VV21107: Arylsulfatase regulator.
- ugl-VV21091-cslA. Site: AATTGAAAAGGTGTTTTGAAA at -127 (score 5.5). Genes: ugl (VV21092): Unsaturated glucuronyl hydrolase, protein containing a thioredoxin domain; VV21091: Putative 1,3-beta-galactosyl-N-acetylhexosamine phosphorylase; cslA (VV21090): Chondroitinase AC precursor (EC 4.2.2.5).
- kdgK-eda. Site: AATTGAACCATTGTTTTAAAA at -81 (score 5.7). Genes: kdgK (VV20905): 2-dehydro-3-deoxygluconate kinase (EC 2.7.1.45); eda (VV20904): 2-dehydro-3-deoxyphosphogluconate aldolase (EC 4.1.2.14).
